Rex regulon
Frankia sp. CcI3, RegPrecise 3

Biological process: Energy metabolism
Effector: NADH
Regulator family: Rex
Regulator locus tag: Francci3_0484
Regulog: Rex - Actinomycetales
Regulator type: Transcription factor
Regulation mode: repressor
Size: 20 genes in 2 operons
Method: comparative genomics reconstruction; positions are relative to the first gene's start codon

Regulated operons:
- COG0644-nuoA-nuoB-nuoCD-nuoCD-nuoE-nuoF-nuoG-nuoH-nuoI-nuoJ-nuoK-nuoL-nuoM-nuoN. Site: TCGTGAAGAATTTCACGA at -92 (score 5.4). Genes: COG0644 (Francci3_0537): putative NAD-dependent reductase, COG0644; nuoA (Francci3_0538): NADH ubiquinone oxidoreductase chain A (EC 1.6.5.3); nuoB (Francci3_0539): NADH-ubiquinone oxidoreductase chain B (EC 1.6.5.3); nuoCD (Francci3_0540): NADH-ubiquinone oxidoreductase chain C, chainD (EC 1.6.5.3); nuoCD (Francci3_0541): NADH-ubiquinone oxidoreductase chain C, chainD (EC 1.6.5.3); nuoE (Francci3_0542): NADH-ubiquinone oxidoreductase chain E (EC 1.6.5.3); nuoF (Francci3_0543): NADH-ubiquinone oxidoreductase chain F (EC 1.6.5.3); nuoG (Francci3_0544): NADH-ubiquinone oxidoreductase chain G (EC 1.6.5.3); nuoH (Francci3_0545): NADH-ubiquinone oxidoreductase chain H (EC 1.6.5.3); nuoI (Francci3_0546): NADH-quinone oxidoreductase, chain I; nuoJ (Francci3_0547): NADH-ubiquinone oxidoreductase chain J (EC 1.6.5.3); nuoK (Francci3_0548): NADH-ubiquinone oxidoreductase chain K (EC 1.6.5.3); nuoL (Francci3_0549): NADH-ubiquinone oxidoreductase chain L (EC 1.6.5.3); nuoM (Francci3_0550): NADH-ubiquinone oxidoreductase chain M (EC 1.6.5.3); nuoN (Francci3_0551): NADH-ubiquinone oxidoreductase chain N (EC 1.6.5.3).
- rex-hemA-hemC-hemD-hemB. Site: TCGTGAATCCCTTCACGA at -159 (score 5.3). Genes: rex (Francci3_0484): Redox-sensitive transcriptional regulator Rex; hemA (Francci3_0485): Glutamyl-tRNA reductase (EC 1.2.1.70); hemC (Francci3_0486): Porphobilinogen deaminase (EC 2.5.1.61); hemD (Francci3_0487): Uroporphyrinogen-III methyltransferase (EC 2.1.1.107) / Uroporphyrinogen-III synthase (EC 4.2.1.75); hemB (Francci3_0488): Porphobilinogen synthase (EC 4.2.1.24).
